Regulated entity: MAFK
Type: protein
Organism: Homo sapiens
Identifier: O60675
Protein name: Transcription factor MafK

Curated causal relations that act on it:
- BACH1 (Transcription regulator protein BACH1) up-regulates the activity of MAFK by binding.
  Evidence (PMID 19011633; Mus musculus, MEL cell): Bach1 forms a heterodimer with the small Maf oncoproteins and binds to the Maf-recognition element (MARE) to inhibit target genes
- HOXD12 (Homeobox protein Hox-D12) down-regulates the activity of MAFK by binding.
  Evidence (PMID 11036080; in vitro): Hoxd12 and MHox, that interact with v-/c-Maf, using the phage display method. The Hox proteins also could associate with the other Maf protein family members, MafB, MafK, MafF, and MafG, but not with Jun and Fos. The Hox proteins negatively regulated the DNA binding, transactivation and cell-transforming abilities of Maf.
- PRRX1 (Paired mesoderm homeobox protein 1) down-regulates the activity of MAFK by binding.
  Evidence (PMID 11036080; in vitro): Hoxd12 and MHox, that interact with v-/c-Maf, using the phage display method. The Hox proteins also could associate with the other Maf protein family members, MafB, MafK, MafF, and MafG, but not with Jun and Fos. The Hox proteins negatively regulated the DNA binding, transactivation and cell-transforming abilities of Maf.